H1-10: pathway-derived functional interactions
Reactome functional interaction network. Organism: Homo sapiens.

- H1-10 is functionally linked, without direction, to [same complex, shared input] DFFB.
- H1-10 is functionally linked, without direction, to [same complex] HMGB2.